Ortholog: 3,6-diketocamphane 1,6-monooxygenase
KEGG ortholog K23020
Symbol: camE36
EC: 1.14.14.155

Reactions catalysed:
- (-)-Bornane-2,5-dione + Reduced FMN + Oxygen <=> (-)-5-Oxo-1,2-campholide + FMN + H2O (R12149)

Pathways:
- Pinene, camphor and geraniol degradation (map00907)
- Microbial metabolism in diverse environments (map01120)

Functional classification:
- Enzymes > 1. Oxidoreductases > 1.14  Acting on paired donors, with incorporation or reduction of molecular oxygen > 1.14.14  With reduced flavin or flavoprotein as one donor, and incorporation of one atom of oxygen into the other donor > 1.14.14.155  3,6-diketocamphane 1,2-monooxygenase

Cross-references:
- COG: COG2141

References:
- Iwaki H et al. Camphor pathway redux: functional recombinant expression of 2,5- and 3,6-diketocamphane monooxygenases of Pseudomonas putida ATCC 17453 with their cognate flavin reductase catalyzing Baeyer-Villiger reactions. Appl Environ Microbiol 79:3282-93 (2013) doi:10.1128/AEM.03958-12
- Isupov MN et al. The oxygenating constituent of 3,6-diketocamphane monooxygenase from the CAM plasmid of Pseudomonas putida: the first crystal structure of a type II Baeyer-Villiger monooxygenase. Acta Crystallogr D Biol Crystallogr 71:2344-53 (2015) doi:10.1107/S1399004715017939
